cyclic adenosine monophosphate (cAMP)/protein kinase A (PKA)/cAMP-response element-binding protein (CREB) and brain-derived neurotrophic factor (BDNF) signaling pathways involved in synaptic plasticity
Adenylyl Cyclases as Therapeutic Targets in Neuroregeneration. Julia Tomczak, et al. Int J Mol Sci. 2025 Jul;26(13). PMC12249641, F2

cyclic adenosine monophosphate (cAMP)/protein kinase A (PKA)/cAMP-response element-binding protein (CREB) and brain-derived neurotrophic factor (BDNF) signaling pathways involved in synaptic plasticity. Synaptic activity triggered by glutamate release activates ionotropic receptors-AMPA (α-amino-3-hydroxy-5-methyl-4-isoxazolepropionic acid), NMDA (N-methyl-D-aspartate), and kainate-as well as GPCRs (G-protein-coupled receptors), leading to membrane depolarization and calcium ion (Ca2+) influx. GPCR stimulation enhances cAMP production via adenylyl cyclase (AC), activating PKA, which phosphorylates CREB. In parallel, BDNF binding to tropomyosin receptor kinase B (TrkB) receptors activates mitogen-activated protein kinase (MAPK)/extracellular signal-regulated kinase (ERK), phosphoinositide 3-kinases (PI3K)/AKT, and phospholipase C gamma (PLCγ) pathways, which also converge on CREB. Activated CREB drives transcription of genes essential for synaptic plasticity, including BDNF itself. These signaling cascades regulate key processes such as synapse strengthening, calcium homeostasis, neurotransmission and neuronal survival. Created in BioRender. Tomczak, J. (2025) https://BioRender.com/mt2mtgo
